Glycolysis in Cereibacter sphaeroides (strain ATCC 17023 / DSM 158 / JCM 6121 / CCUG 31486 / LMG 2827 / NBRC 12203 / NCIMB 8253 / ATH 2.4.1.) (Rhodobacter sphaeroides)

Class: Carbohydrate degradation

Sub-pathway: D-glyceraldehyde 3-phosphate and glycerone phosphate from D-glucose
Step 2 of 4: Glucose-6-phosphate isomerase, gene pgi (RHOS4_13220), UniProt Q3J2U4, EC 5.3.1.9
  alpha-D-glucose 6-phosphate = beta-D-fructose 6-phosphate [RHEA:11816]
  Location: Cytoplasm
  Function: Catalyzes the reversible isomerization of glucose-6-phosphate to fructose-6-phosphate.
  Evidence for the pathway: by sequence model

Sub-pathway: pyruvate from D-glyceraldehyde 3-phosphate
Step 2 of 5: Phosphoglycerate kinase, gene pgk (RHOS4_10800), UniProt Q3J3I6, EC 2.7.2.3
  (2R)-3-phosphoglycerate + ATP = (2R)-3-phospho-glyceroyl phosphate + ADP [RHEA:14801]
  Location: Cytoplasm
  Evidence for the pathway: by sequence model
Step 3 of 5: 2,3-bisphosphoglycerate-independent phosphoglycerate mutase, gene gpmI (RHOS4_25480), UniProt Q3IZB8, EC 5.4.2.12
  (2R)-2-phosphoglycerate = (2R)-3-phosphoglycerate [RHEA:15901]
  Cofactors: Mn(2+)
  Function: Catalyzes the interconversion of 2-phosphoglycerate and 3-phosphoglycerate.
  Evidence for the pathway: by sequence model
Step 4 of 5: Enolase, gene eno (RHOS4_10870), UniProt Q3J3H9, EC 4.2.1.11
  (2R)-2-phosphoglycerate = phosphoenolpyruvate + H2O [RHEA:10164]
  Cofactors: Mg(2+)
  Location: Cytoplasm. Secreted. Cell surface
  Evidence for the pathway: by sequence model
